Wnt signaling pathway in tumorigenesis, pharmacological targets, and drug development for cancer therapy
The Wnt signaling pathway in tumorigenesis, pharmacological targets, and drug development for cancer therapy. Zhuo Wang, et al. Biomark Res. 2021;9:68. PMC8422786, F2

The Wnt signaling pathway and development of drugs against signaling components

Candidate Homo sapiens genes, from OCR of the figure and alias matching: RNF43, ZNRF3, APC, CTNNB1
